RHEA:38143: carbon disulfide hydrolase

Enzyme classification: EC 3.13.1.5, carbon disulfide hydrolase
Equation: carbon disulfide + 2 H2O = 2 hydrogen sulfide + CO2 + 2 H(+)
Left side:
- carbon disulfide: CHEBI:23012; formula CS2, charge 0; SMILES S=C=S
- 2 x H2O [water]: CHEBI:15377; formula H2O, charge 0; SMILES O
Right side:
- 2 x hydrogen sulfide [hydrosulfide]: CHEBI:29919; formula HS, charge -1; SMILES [SH-]
- 2 x H(+) [hydron]: CHEBI:15378; formula H, charge 1; SMILES [H+]
- CO2 [carbon dioxide]: CHEBI:16526; formula CO2, charge 0; SMILES O=C=O
Reaction SMILES (left to right): S=C=S.[H]O[H].[H]O[H]>>[H][S-].[H][S-].O=C=O.[H+].[H+]
Status: approved, chemically balanced.
Cross-references: KEGG R10538; MetaCyc RXN-14638
Comment: Rhea reaction: RHEA:38147 and RHEA:38151

Enzymes curated in Swiss-Prot (4 proteins, 3 organisms):
- Acidianus sp. (strain A1-3): csh, Carbon disulfide hydrolase (G0WXL9; experimental; PMID:22012399)
- Acidithiobacillus thiooxidans (Thiobacillus thiooxidans): csh, Carbon disulfide hydrolase (S5FT07; experimental; PMID:23836868); csh, Carbon disulfide hydrolase (S5FU55; experimental; PMID:23836868)
- Saccharolobus solfataricus (strain ATCC 35092 / DSM 1617 / JCM 11322 / P2) (Sulfolobus solfataricus): SSO1214, Carbon disulfide hydrolase (Q97YU3; experimental; PMID:22012399)

Literature: PMID:22012399
